MNXR112538: hydrogen:2-(2,3-dihydropentaprenyloxy)phenazine oxidoreductase

Reaction: H2 (MNXM1108018) + methanophenazine (MNXM1933) = dihydromethanophenazine (MNXM2014)
Mass and charge balanced.
Compounds:
- H2 (MNXM1108018; chebi:18276), H2, charge 0, SMILES [H][H]
- methanophenazine (MNXM1933; chebi:29118), C37H50N2O, charge 0, SMILES CC(C)=CCC/C(C)=C/CC/C(C)=C/CC/C(C)=C/CCC(C)CCOC1=CC2=NC3=CC=CC=C3N=C2C=C1
- dihydromethanophenazine (MNXM2014; chebi:50375), C37H52N2O, charge 0, SMILES CC(C)=CCC/C(C)=C/CC/C(C)=C/CC/C(C)=C/CCC(C)CCOC1=CC2=C(C=C1)NC1=CC=CC=C1N2
EC numbers: 1.12.2.-; 1.12.98.3 (Methanosarcina-phenazine hydrogenase)

The same reaction in each source database:
- KEGG R09095 (hydrogen:2-(2,3-dihydropentaprenyloxy)phenazine oxidoreductase): Methanophenazine + Hydrogen <=> Dihydromethanophenazine
- MetaCyc RXN-7733: methanophenazine + H2 => dihydromethanophenazine
- Rhea 24436: methanophenazine + H2 = dihydromethanophenazine
- ModelSEED rxn15961 (hydrogen:2-(2,3-dihydropentaprenyloxy)phenazine oxidoreductase; Methanosarcina-phenazine hydrogenase; R09095; methanophenazine hydrogenase; methylviologen-reducing hydrogenase): Methanophenazine + H2 = Dihydromethanophenazine
